A human disease entry

Genes
* KCNJ6 (potassium inwardly rectifying channel subfamily J member 6)

Pathways
* GABAergic synapse (hsa04727)

Networks
* Neuroactive ligand signaling (nt06544)

The disease described above: Keppen-Lubinsky syndrome
KEGG disease H02236
Category: Inherited metabolic disorder

Keppen-Lubinsky syndrome (KPLBS) is a rare condition characterized by severely reduced facial adipose tissue and thin facial skin combined with severe developmental delay and hypertonia. KPLBS is caused by mutations in KCNJ6, which encodes an inwardly rectifying potassium channel.

Classification
* Human diseases in ICD-11 classification > 20 Developmental anomalies > Multiple developmental anomalies or syndromes > LD27  Syndromes with skin or mucosal anomalies as a major feature
* Pathway-based classification of diseases > Signal transduction > nt06544  Neuroactive ligand signaling

Cross-references
* ICD-11: LD27.60
* OMIM: 614098

References
* Basel-Vanagaite L et al. Keppen-Lubinsky syndrome: Expanding the phenotype. Am J Med Genet A 149A:1827-9 (2009) doi:10.1002/ajmg.a.32975
* Masotti A et al. Keppen-Lubinsky syndrome is caused by mutations in the inwardly rectifying K+ channel encoded by KCNJ6. Am J Hum Genet 96:295-300 (2015) doi:10.1016/j.ajhg.2014.12.011
